EC 2.5.1.100: fumigaclavine A dimethylallyltransferase

Class: Transferases (EC 2.-.-.-) > Transferring alkyl or aryl groups, other than methyl groups (EC 2.5.-.-) > Transferring alkyl or aryl groups, other than methyl groups (EC 2.5.1.-)
Reaction catalysed:
- fumigaclavine A + dimethylallyl diphosphate = fumigaclavine C + diphosphate
Rhea reactions: fumigaclavine A + dimethylallyl diphosphate = fumigaclavine C + diphosphate (RHEA:34263)
Comments:
- Fumigaclavine C is an ergot alkaloid produced by some fungi of the Trichocomaceae family.
- Activity does not require any metal ions.
Pathways recorded on its proteins:
- Alkaloid biosynthesis; ergot alkaloid biosynthesis (1)

Swiss-Prot proteins (1 in 1 organisms):
- Aspergillus fumigatus (strain ATCC MYA-4609 / CBS 101355 / FGSC A1100 / Af293) (Neosartorya fumigata): easL (Q4WZ67)
